The Ion (H+ or Na+)-translocating NADH:Ferredoxin Oxidoreductase (NFO or RNF) Family (TC 3.D.6)
============================================================

Transporter Classification Database family. Class 3: Primary Active Transporters; subclass 3.D: Oxidoreduction-driven transporters. Superfamily: Iron-Sulfur Protein (ISP) Superfamily.

The NFO family consists of enzyme complexes, each probably consisting of seven distinct subunits that catalyze transfer of electrons from NADH to ferredoxin, an energetically unfavorable reaction. This reaction is probably driven by the flow of H+ or Na+ down the ion electrochemical gradient from the outside to the inside of the bacterial cell. The best characterized system is encoded by the rnfABCDEGH operon found in Rhodobacter capsulatus. The rnf (Rhodobacter nitrogen fixation) genes are essential for normal nitrogen fixation as reduced ferredoxin, generated primarily by the rnf operon gene products, is the normal electron donor to the iron-containing dinitrogenase reductase. Of these proteins, RnfA, D and E are predicted to have a transmembrane topology with RnfA and RnfE, which are 35% identical, having five established TMSs with opposite orientation in the membrane (Sääf et al., 1999). All other proteins of the system (B, C, G and H) are believed to be water soluble (Mand and Metcalf 2019). This system acts on cytochrome c and methanophenazine (Mand and Metcalf 2019).

RnfB and C contain the sequence motif of iron-sulfur centers of the 2[4Fe-4S]-type found in plant-type ferredoxins. These proteins are peripheral proteins of the R. capsulatus chromatophore membrane. RnfC has the putative NADH-binding site of NDHI (complex I; TC #6.1). Ferredoxin I, encoded by the fdxN gene, is the electron acceptor of the Rnf system and the physiological electron donor to nitrogenase. Operons homologous to the rnf operon and with the same gene order are found in E. coli and Haemophilus influenzae except that the rnfE gene is split into two genes encoding two polypeptide chains, the E and F proteins. Only the F proteins of E. coli and H. influenzae are homologous to RnfA. The purification and structural characterization of the Na+-translocating ferredoxin:NAD+ reductase (Rnf) complex of Clostridium tetanomorphum has been described (Vitt et al. 2022).

Similar operons are also found in bacteria including Pseudomonas aeruginosa, Yersinia pestis, Actinobacillus actinomycetemcomitans, Porphyromonas gingvalis, Vibrio cholerae and Thermus thermophilus. A region in the human genome encodes a homologue of the RnfA protein (K. Saeki, personal communication). Thus, NFO family members are widespread in bacteria and possibly in other organisms as well.

The RnfA and E (F part) proteins are homologous to two subunits in the Na+-translocating NADH:quinone dehydrogenases (Na-NDHs; TC #3.D.5) of Vibrio alginolyticus and H. influenzae. The homologous V. alginolyticus subunits are the NqrD and NqrE subunits of the NqrABCDEF complex. The NFO systems can therefore be thought of as hybrid systems with some of the subunits resembling those of H+-translocating NDHs (TC #3.D.1) and other subunits resembling those of Na+-translocating NDHs (TC #3.D.5). It is not known whether H+ or Na+ is transported by the Rnf systems of R. capsulatus.

The anaerobic acetogenic bacterium Acetobacterium woodii couples caffeate reduction with electrons derived from hydrogen to the synthesis of ATP by a chemiosmotic mechanism with sodium ions as coupling ions, a process referred to as caffeate respiration. Ferredoxin:NAD+ oxidoreductase is membrane bound and has subunits C and D of a membrane-bound Rnf-type NADH dehydrogenase that is a potential Na+ pump (Imkamp et al., 2007). The following electron transport chain was proposed: H2 → ferredoxin → NAD+ → Etf → caffeyl-CoA reductase. The sodium motive step in the chain is probably the ferredoxin-dependent NAD+ reduction catalyzed by Rnf (Imkamp et al., 2007). Biegel & Müller (2010) further showed that inverted membrane vesicles of A. woodii couple electron transfer from reduced ferredoxin to NAD+ with the transport of Na+ from the outside into the lumen of the vesicles. Na+ transport was electrogenic, and accumulation was inhibited by sodium ionophores but not protonophores, demonstrating a direct coupling of Fno activity to Na+ transport. Results from inhibitor studies are consistent with the hypothesis that Fno activity coupled to Na+ translocation is catalyzed by the Rnf complex, a membrane-bound, iron-sulfur and flavin-containing electron transport complex encoded by many bacterial and some archaeal genomes. Fno is a unique type of primary Na+ pump.

Inverted membrane vesicles of A. woodii couple electron transfer from reduced ferredoxin to NAD+ with the transport of Na+ from the outside into the lumen of the vesicles (Biegel and Müller, 2010). Na+ transport was electrogenic, and accumulation was inhibited by sodium ionophores but not protonophores, demonstrating a direct coupling of a ferredoxin:NAD+ oxidoreductase (Fno) activity to Na+ transport. Results from inhibitor studies are consistent with the hypothesis that Fno activity coupled to Na+ translocation is catalyzed by the Rnf complex, a membrane-bound, iron-sulfur and flavin-containing electron transport complex encoded by many bacterial and some archaeal genomes. Fno is a unique type of primary Na+ pump and represents an early evolutionary mechanism of energy conservation that expands the redox range known to support life. In addition, it explains the lifestyle of many anaerobic bacteria and gives a mechanistic explanation for the enigma of the energetic driving force for the endergonic reduction of ferredoxin with NADH plus H+ as reductant in a number of aerobic bacteria (Biegel and Müller, 2010).

The overall reaction believed to be catalyzed by NFO family complexes is:

NADH + oxidized ferredoxin + n(H+ or Na+) (out) → NAD+ + reduced ferredoxin + n(H+ or Na+) (in)